One subsystem of Moore2023 - Gloeocapsopsis dulcis model  (BioModels MODEL2303050001), a genome-scale metabolic model of Gloeocapsopsis dulcis: 4 reactions.
The model assigns no subsystems; reactions are grouped by the KEGG pathway of their KEGG reaction, so a group may be only a fragment of its pathway.

1. Propane-1,3-diol:NAD+ 1-oxidoreductase, EC 1.1.1.1, 1.1.1.202
   NADH + H+ + Propanal ⇌ NAD + Optal  (cytosol)

2. Acetyl-CoA:carbon-dioxide ligase (ADP-forming), EC 6.4.1.2
   ATP + Acetyl-CoA + H2CO3 → ADP + Phosphate + H+ + Malonyl-CoA  (cytosol)

3. Propionyladenylate:CoA propionyltransferase, EC 6.2.1.17, 6.2.1.1
   CoA + Propionyladenylate → AMP + H+ + Propionyl-CoA  (cytosol)

4. Succinate:CoA ligase (ADP-forming), EC 6.2.1.5
   ATP + CoA + Succinate ⇌ ADP + Phosphate + Succinyl-CoA  (cytosol)

Subsystem: Propanoate metabolism